Biosynthetic pathway to queuosine in bacteria
Structural Basis of Biological Nitrile Reduction. Vimbai M. Chikwana, et al. J Biol Chem. 2012 Aug 31;287(36):30560-30570. PMC3436371, F1

Biosynthetic pathway to queuosine in bacteria. TGT, tRNA-guanine transglycosylase.
